Pathway figure: Blnc1 assembles ribonucleoprotein transcriptional complexes with hnRNPU to form a positive regulatory loop with EBF2 and Zbtb7b
Paper: Function and Mechanism of Long Noncoding RNAs in Adipocyte Biology. Lei Sun, et al. Diabetes. 2019 May;68(5):887-896. PMC6477904, Figure 1
Automatic matches of the figure's words to Homo sapiens gene names (unchecked): HNRNPU, CELF1, EBF2, ZBTB7B

Caption: A: Blnc1 assembles ribonucleoprotein transcriptional complexes with hnRNPU to form a positive regulatory loop with EBF2 and Zbtb7b. B: The cAMP-CREB pathway can stimulate the transcription of lncBATE10 and Pgc-1α. lncBATE10 functions as a decoy to titrate Celf1 away from Pgc-1α mRNA. Otherwise, Celf1 will repress Celf1 mRNA and result in RNA instability or translational repression.
